SynGO synapse annotation of Stx1b
Organism: Mus musculus
Type: Gene Ontology causal activity model
Rationale: This paper studies the function of Syntaxin 1A and Syntaxin 1B using conditional deletion of Stx1B on an Stx1A-null background. To circumvent problems with early lethality in Stx1A/1B double knock-out (DKO) and redundancy in single KO mice. Loss of Stx1 completely abolished fusion-competent vesicles and severely impaired vesicle docking. Partial SNARE complex assembly with the SNARE motif mutant Stx1AAV (A240V, V244A) was sufficient to rescue vesicle docking and neuronal survival but not neurotransmission 24/10/2017 Pim 1. The authors explain that there is functional redundancy between the Stx1A and Stx1B paralogs. Literal: "Investigation of Stx1 function in neurotransmitter release has been rendered impracticable in mammals for two main reasons: mutual compensatory effects of Stx1A and Stx1B (Fujiwara et al., 2006; Gerber et al., 2008; Arancillo et al., 2013; Zhou et al., 2013; Wu et al., 2015)" 2. Authors show that SV fusion is abolished in a cDKO animal. 3. From (1) and (2) it can be inferred that both Stx1A and Stx1B are involved in SV fusion. This is confirmed in part by the complete rescue by over expression of Stx1A in the cDKO animal. - Together, I created annotations for the Stx1A and Stx1B proteins - In section "Stx1 function in vesicle docking and fusion can be uncoupled" the authors show that Stx1A/B functions both docking and fusion. I agree to the less specific term 'synaptic vesicle exocytosis (GO:0016079)' selected by the author.. Experimental description: M&M: The generation of Stx1A KO (-/-), Stx1B Het (+/-), Stx1BFL/FL, and Munc18-1 KO mouse lines were described previously (Verhage et al., 2000; Gerber et al., 2008; Arancillo et al., 2013; Wu et al., 2015). Stx1A KO mice were intercrossed with Stx1B Het or Stx1BFL/FL to generate Stx1A/1B DKO or Stx1A/1B cDKO mouse lines, respectively.

Annotated activities:
1. activity of Stx1b [PMID 27466336]
   part of: synaptic vesicle exocytosis (occurs in hippocampal formation) [PMID 27466336]

Gene products: Stx1b